Causal activity model. Organism: Saccharomyces cerevisiae S288C.

Other statements:
- CAB1 (located in cytoplasm) [PMID 33396642]

Gene products: CAB1

Model: CAB1 is cytoplasmic